Organism: Homo sapiens

Regulation collected from pathway and interaction resources:
1. PRKACA (cAMP-dependent protein kinase catalytic subunit alpha) activates [this gene product] [PhosphoSite, SIGNOR, iPTMnet; PMID 15663479, 17973628, 18339632]
2. REST (RE1-silencing transcription factor) activates (majority of sources) or inhibits [this gene product] [ENCODE-proximal, ExTRI, NTNU.Curated, Pavlidis2021, TRRUST, DoRothEA confidence D; PMID 17613521]
3. Phosphorylation at Ser19 by PRKACA [PhosphoSite, SIGNOR; PMID 18339632]
4. Phosphorylation at Ser104 by PRKACA [PhosphoSite]

Intercellular roles and location: intracellular, receptor

Target: TPH2
Identifier: Q8IWU9
Protein name: Tryptophan 5-hydroxylase 2